Curated chemical-gene interactions, Comparative Toxicogenomics Database
Organism: organism not stated

The compound results in decreased activity of protein:
- CYP1B1 (PMID 17961608)

Compound: 2,4,3',5'-tetramethoxystilbene (MeSH C440850)
